Possible Homo sapiens genes, matched automatically to the figure's text: MTOR, POSTN, STAT6, CTNNB1, MMP13, MMP3, ADAMTS4, MMP1, NOS2

Caption: (A) POSTN promotes collagen and proteoglycan degradation to accelerate cartilage degeneration and loss. (1) Endogenous POSTN can promote the expression of MMP13 and ADAMTS4 by activating the canonical Wnt/β-catenin signal pathway to accelerate cartilage degeneration and chondrocyte apoptosis. (2) POSTN leads to the activation of the NF-κB signaling pathway, denoted by the nuclear translocation of p65, and subsequently upregulates IL-6, IL-8, MMP1, MMP3, MMP13, and NOS2 to induce chondrocyte apoptosis and accelerate cartilage degeneration. (3) IL-13 promotes the phosphorylation of STAT6 and activates STAT6 to upregulate POSTN expression, contributing to the pathological progression of OA. (4) Exogenous POSTN-induced upregulation of MMP13 requires its interaction with and activation of DDR1 to induce the degradation of collagen and proteoglycans in the cartilage through the AKT-Wnt/β-catenin pathway. (5) Mechanical stress can induce POSTN expression to increase chondrocyte apoptosis. The expression of POSTN increases in response to tendon forces via the mTOR pathway; in turn, POSTN enhances mTOR signals. (B) Schematic diagram of a mechanical stress induction device. The arrow indicates the direction of the mechanical force generated by the device. The gray line represents a culture dish with a monolayer of nucleus pulposus cells ().
Paper: Periostin: An Emerging Molecule With a Potential Role in Spinal Degenerative Diseases. Daxue Zhu, et al. Front Med (Lausanne). 2021;8:694800. PMC8430223, F4
Pathway figure: Periostin: An Emerging Molecule With a Potential Role in Spinal Degenerative Diseases
